KAT5 involvement in nucleotide excision repair (Human)
Organism: Homo sapiens
Type: Gene Ontology causal activity model

Activities:
1. protein-lysine-acetyltransferase activity, enabled by KAT5 [direct assay: PMID 32034146]
   input: ERCC4 [PMID 32034146]
   part of: nucleotide-excision repair [PMID 32034146]
   directly positively regulates (+) step 3 (ERCC4 protein-macromolecule adaptor activity) [direct assay: PMID 32034146]

2. NAD-dependent protein lysine deacetylase activity, enabled by SIRT1 [direct assay: PMID 32034146]
   input: ERCC4 [PMID 32034146]
   part of: nucleotide-excision repair [PMID 32034146]
   directly negatively regulates (-) step 3 (ERCC4 protein-macromolecule adaptor activity) [direct assay: PMID 32034146]

3. protein-macromolecule adaptor activity, enabled by ERCC4 [direct assay: PMID 32034146]
   input: ERCC1 [PMID 32034146]
   part of: nucleotide-excision repair [PMID 32034146]
   directly positively regulates (+) step 4 (ERCC4 single-stranded DNA endonuclease activity) [direct assay: PMID 32034146]

4. single-stranded DNA endonuclease activity, enabled by ERCC4 (part of ERCC4-ERCC1 complex) [direct assay: PMID 32034146]
   part of: nucleotide-excision repair [PMID 32034146]

Gene products: ERCC1, ERCC4, KAT5, SIRT1